Organism: Mus musculus (Mouse)

Member: Trifunctional enzyme subunit beta, mitochondrial, gene Hadhb, UniProt Q99JY0, EC 2.3.1.16
  a 3-oxoacyl-CoA + CoA => an acyl-CoA + acetyl-CoA [RHEA:21564]
  a long-chain 3-oxo-fatty acyl-CoA + CoA => a long-chain fatty acyl-CoA + acetyl-CoA [RHEA:78899]
  a medium-chain 3-oxoacyl-CoA + CoA => a medium-chain fatty acyl-CoA + acetyl-CoA [RHEA:78903]
  3-oxoeicosanoyl-CoA + CoA => octadecanoyl-CoA + acetyl-CoA [RHEA:78599]
  3-oxooctadecanoyl-CoA + CoA => hexadecanoyl-CoA + acetyl-CoA [RHEA:35279]
  3-oxohexadecanoyl-CoA + CoA => tetradecanoyl-CoA + acetyl-CoA [RHEA:18161]
  3-oxotetradecanoyl-CoA + CoA => dodecanoyl-CoA + acetyl-CoA [RHEA:31091]
  3-oxododecanoyl-CoA + CoA => decanoyl-CoA + acetyl-CoA [RHEA:31183]
  3-oxodecanoyl-CoA + CoA => octanoyl-CoA + acetyl-CoA [RHEA:31087]
  3-oxooctanoyl-CoA + CoA => hexanoyl-CoA + acetyl-CoA [RHEA:31203]
  3-oxohexanoyl-CoA + CoA => butanoyl-CoA + acetyl-CoA [RHEA:31111]
  3-oxo-(11Z)-eicosenoyl-CoA + CoA => (9Z)-octadecenoyl-CoA + acetyl-CoA [RHEA:83099]
  3-oxo-(9Z-octadecenoyl)-CoA + CoA => (7Z)-hexadecenoyl-CoA + acetyl-CoA [RHEA:47400]
  3-oxo-(7Z-hexadecenoyl)-CoA + CoA => (5Z)-tetradecenoyl-CoA + acetyl-CoA [RHEA:47444]
  3-oxo-(5Z-tetradecenoyl)-CoA + CoA => (3Z)-dodecenoyl-CoA + acetyl-CoA [RHEA:47460]
  3-oxo-(11Z)-octadecenoyl-CoA + CoA => (9Z)-hexadecenoyl-CoA + acetyl-CoA [RHEA:83251]
  3-oxo-(9Z-hexadecenoyl)-CoA + CoA => (7Z)-tetradecenoyl-CoA + acetyl-CoA [RHEA:82935]
  3-oxo-(7Z)-tetradecenoyl-CoA + CoA => (5Z)-dodecenoyl-CoA + acetyl-CoA [RHEA:82943]
  3-oxo-(5Z)-dodecenoyl-CoA + CoA => (3Z)-decenoyl-CoA + acetyl-CoA [RHEA:83007]
  3-oxo-(6Z)-hexadecenoyl-CoA + CoA => (4Z)-tetradecenoyl-CoA + acetyl-CoA [RHEA:83135]
  3-oxo-(6Z)-octadecenoyl-CoA + CoA => (4Z)-hexadecenoyl-CoA + acetyl-CoA [RHEA:83219]
  3-oxo-(9Z)-eicosenoyl-CoA + CoA => (7Z)-octadecenoyl-CoA + acetyl-CoA [RHEA:83367]
  3-oxo-(7Z)-octadecenoyl-CoA + CoA => (5Z)-hexadecenoyl-CoA + acetyl-CoA [RHEA:83383]
  3-oxo-(5Z)-hexadecenoyl-CoA + CoA => (3Z)-tetradecenoyl-CoA + acetyl-CoA [RHEA:83399]
  3-oxo-(9Z,12Z)-octadecadienoyl-CoA + CoA => (7Z,10Z)-hexadecadienoyl-CoA + acetyl-CoA [RHEA:84447]
  3-oxo-(7Z,10Z)-hexadecadienoyl-CoA + CoA => (5Z,8Z)-tetradecadienoyl-CoA + acetyl-CoA [RHEA:84451]
  3-oxo-(8Z)-tetradecenoyl-CoA + CoA => (6Z)-dodecenoyl-CoA + acetyl-CoA [RHEA:84455]
  3-oxo-(6Z)-dodecenoyl-CoA + CoA => (4Z)-decenoyl-CoA(4-) + acetyl-CoA [RHEA:84459]
  3-oxo-(9Z,12Z,15Z)-octadecatrienoyl-CoA + CoA => (7Z,10Z,13Z)-hexadecatrienoyl-CoA + acetyl-CoA [RHEA:84695]
  3-oxo-(7Z,10Z,13Z)-hexadecatrienoyl-CoA + CoA => (5Z,8Z,11Z)-tetradecatrienoyl-CoA + acetyl-CoA [RHEA:84699]
  3-oxo-(8Z,11Z)-tetradecadienoyl-CoA + CoA => (6Z,9Z)-dodecadienoyl-CoA + acetyl-CoA [RHEA:84703]
  3-oxo-(6Z,9Z)-dodecadienoyl-CoA + CoA => (4Z,7Z)-decadienoyl-CoA + acetyl-CoA [RHEA:84707]
  3-oxo-(7Z)-decenoyl-CoA + CoA => (5Z)-octenoyl-CoA + acetyl-CoA [RHEA:84711]
  3-oxo-(6Z,9Z,12Z)-octadecatrienoyl-CoA + CoA => (4Z,7Z,10Z)-hexadecatrienoyl-CoA + acetyl-CoA [RHEA:84715]
  3-oxo-(6Z,9Z,12Z,15Z)-octadecatetraenoyl-CoA + CoA => (4Z,7Z,10Z,13Z)-hexadecatetraenoyl-CoA + acetyl-CoA [RHEA:84839]
  Location: Mitochondrion. Mitochondrion inner membrane. Mitochondrion outer membrane. Endoplasmic reticulum
  Evidence for the pathway: by similarity
Member: 3-hydroxyacyl-CoA dehydrogenase type-2, gene Hsd17b10, UniProt O08756, EC 1.1.1.35, 1.1.1.62, 1.1.1.239, 1.1.1.178, 1.1.1.53, 1.1.1.159
  a (3S)-3-hydroxyacyl-CoA + NAD(+) <=> a 3-oxoacyl-CoA + NADH + H(+) [RHEA:22432]
  (2S,3S)-3-hydroxy-2-methylbutanoyl-CoA + NAD(+) => 2-methyl-3-oxobutanoyl-CoA + NADH + H(+) [RHEA:13281]
  testosterone + NAD(+) => androst-4-ene-3,17-dione + NADH + H(+) [RHEA:14929]
  17beta-hydroxy-5alpha-androstan-3-one + NADH + H(+) => 5alpha-androstane-3alpha,17beta-diol + NAD(+) [RHEA:42004]
  17beta-estradiol + NAD(+) => estrone + NADH + H(+) [RHEA:24612]
  cholate + NAD(+) => 3alpha,12alpha-dihydroxy-7-oxo-5beta-cholanate + NADH + H(+) [RHEA:19409]
  (3S)-3-hydroxybutanoyl-CoA + NAD(+) <=> acetoacetyl-CoA + NADH + H(+) [RHEA:30799]
  (3S)-hydroxyoctanoyl-CoA + NAD(+) <=> 3-oxooctanoyl-CoA + NADH + H(+) [RHEA:31195]
  (3S)-hydroxyhexadecanoyl-CoA + NAD(+) <=> 3-oxohexadecanoyl-CoA + NADH + H(+) [RHEA:31159]
  17beta-hydroxy-5alpha-androstan-3-one + NAD(+) => 5alpha-androstan-3,17-dione + NADH + H(+) [RHEA:41992]
  5alpha-pregnan-20beta-ol-3-one + NAD(+) => 5alpha-pregnane-3,20-dione + NADH + H(+) [RHEA:42008]
  3alpha-hydroxy-5alpha-pregnan-20-one + NAD(+) => 5alpha-pregnane-3,20-dione + NADH + H(+) [RHEA:41980]
  cortisone + NAD(+) => 17alpha-hydroxypregn-4-en-3,11,20-trione-21-al + NADH + H(+) [RHEA:42016]
  11-dehydrocorticosterone + NAD(+) => pregn-4-ene-3,11,20,21-tetraone + NADH + H(+) [RHEA:42020]
  cortisol + NAD(+) => 11beta,17alpha-dihydroxypregn-4-ene-3,20,21-trione + NADH + H(+) [RHEA:42012]
  chenodeoxycholate + NAD(+) => 7-oxolithocholate + NADH + H(+) [RHEA:42036]
  ursodeoxycholate + NAD(+) => 7-oxolithocholate + NADH + H(+) [RHEA:42028]
  3beta,7beta-dihydroxy-5beta-cholan-24-oate + NAD(+) => 3beta-hydroxy-7-oxo-5beta-cholan-24-oate + NADH + H(+) [RHEA:42024]
  Location: Mitochondrion. Mitochondrion matrix, mitochondrion nucleoid
  Function: Mitochondrial dehydrogenase involved in pathways of fatty acid, branched-chain amino acid and steroid metabolism (By similarity). Acts as (S)-3-hydroxyacyl-CoA dehydrogenase in mitochondrial fatty acid beta-oxidation, a major degradation pathway of fatty acids. Catalyzes the third step in the beta-oxidation cycle, namely the reversible conversion of (S)-3-hydroxyacyl-CoA to 3-ketoacyl-CoA. Preferentially accepts straight medium- and short-chain acyl-CoA substrates with highest efficiency for (3S)-hydroxybutanoyl-CoA (By similarity). Acts as 3-hydroxy-2-methylbutyryl-CoA dehydrogenase in branched-chain amino acid catabolic pathway. Catalyzes the oxidation of 3-hydroxy-2-methylbutanoyl-CoA into 2-methyl-3-oxobutanoyl-CoA, a step in isoleucine degradation pathway (By similarity). Has hydroxysteroid dehydrogenase activity toward steroid hormones and bile acids. Catalyzes the oxidation of 3alpha-, 17beta-, 20beta- and 21-hydroxysteroids and 7alpha- and 7beta-hydroxy bile acids. Oxidizes allopregnanolone/brexanolone at the 3alpha-hydroxyl group, which is known to be critical for the activation of gamma-aminobutyric acid receptors (GABAARs) chloride channel. Has phospholipase C-like activity toward cardiolipin and its oxidized species (By similarity). Likely oxidizes the 2'-hydroxyl in the head group of cardiolipin to form a ketone intermediate that undergoes nucleophilic attack by water and fragments into diacylglycerol, dihydroxyacetone and orthophosphate. Has higher affinity for cardiolipin with oxidized fatty acids and may degrade these species during the oxidative stress response to protect cells from apoptosis (By similarity). By interacting with intracellular amyloid-beta, it may contribute to the neuronal dysfunction associated with Alzheimer disease (AD) (By similarity). Essential for structural and functional integrity of mitochondria (PubMed:20077426).
  Function: In addition to mitochondrial dehydrogenase activity, moonlights as a component of mitochondrial ribonuclease P, a complex that cleaves tRNA molecules in their 5'-ends. Together with TRMT10C/MRPP1, forms a subcomplex of the mitochondrial ribonuclease P, named MRPP1-MRPP2 subcomplex, which displays functions that are independent of the ribonuclease P activity. The MRPP1-MRPP2 subcomplex catalyzes the formation of N(1)-methylguanine and N(1)-methyladenine at position 9 (m1G9 and m1A9, respectively) in tRNAs; HSD17B10/MRPP2 acting as a non-catalytic subunit. The MRPP1-MRPP2 subcomplex also acts as a tRNA maturation platform: following 5'-end cleavage by the mitochondrial ribonuclease P complex, the MRPP1-MRPP2 subcomplex enhances the efficiency of 3'-processing catalyzed by ELAC2, retains the tRNA product after ELAC2 processing and presents the nascent tRNA to the mitochondrial CCA tRNA nucleotidyltransferase TRNT1 enzyme. Associates with mitochondrial DNA complexes at the nucleoids to initiate RNA processing and ribosome assembly.
  Evidence for the pathway: by similarity
Member: Peroxisomal multifunctional enzyme type 2, gene Hsd17b4, UniProt P51660, EC 1.1.1.n12, 4.2.1.107, 4.2.1.119
  (24E)-3alpha,7alpha,12alpha-trihydroxy-5beta-cholest-24-en-26-oyl-CoA + H2O => (24R,25R)-3alpha,7alpha,12alpha,24-tetrahydroxy-5beta-cholestan-26-oyl-CoA [RHEA:18933] PMID:17442273
  (24R,25R)-3alpha,7alpha,12alpha,24-tetrahydroxy-5beta-cholestan-26-oyl-CoA + NAD(+) => 3alpha,7alpha,12alpha-trihydroxy-24-oxo-5beta-cholestan-26-oyl-CoA + NADH + H(+) [RHEA:47088]
  a (2E)-enoyl-CoA + H2O => a (3R)-3-hydroxyacyl-CoA [RHEA:26526]
  a (3R)-3-hydroxyacyl-CoA + NAD(+) => a 3-oxoacyl-CoA + NADH + H(+) [RHEA:32711]
  a very-long-chain (2E)-enoyl-CoA + H2O => a very-long-chain (3R)-3-hydroxyacyl-CoA [RHEA:45812]
  (2E)-triacontenoyl-CoA + H2O => (3R)-hydroxytriacontanoyl-CoA [RHEA:39235]
  (2E)-octacosenoyl-CoA + H2O => (3R)-hydroxyoctacosanoyl-CoA [RHEA:39223]
  (2E)-hexacosenoyl-CoA + H2O => (3R)-hydroxyhexacosanoyl-CoA [RHEA:39211]
  (2E)-tetracosenoyl-CoA + H2O => (3R)-hydroxytetracosanoyl-CoA [RHEA:39199]
  (2E,17Z)-hexacosadienoyl-CoA + H2O => (3R)-hydroxy-(17Z)-hexacosenoyl-CoA [RHEA:83119]
  (2E,15Z)-tetracosadienoyl-CoA + H2O => (3R)-hydroxy-(15Z)-tetracosenoyl-CoA [RHEA:39271]
  (2E,6Z,9Z,12Z,15Z,18Z)-tetracosahexaenoyl-CoA + H2O => (3R)-hydroxy-(6Z,9Z,12Z,15Z,18Z)-tetracosapentaenoyl-CoA [RHEA:84379]
  (2E,6Z,9Z,12Z,15Z,18Z,21Z)-tetracosaheptaenoyl-CoA + H2O => (3R)-hydroxy-(6Z,9Z,12Z,15Z,18Z,21Z)-tetracosahexaenoyl-CoA [RHEA:79187]
  a very-long-chain (3R)-3-hydroxyacyl-CoA + NAD(+) => a very-long-chain 3-oxoacyl-CoA + NADH + H(+) [RHEA:78871]
  (3R)-hydroxytriacontanoyl-CoA + NAD(+) => 3-oxo-triacontanoyl-CoA + NADH + H(+) [RHEA:85335]
  (3R)-hydroxyoctacosanoyl-CoA + NAD(+) => 3-oxooctacosanyol-CoA + NADH + H(+) [RHEA:85339]
  (3R)-hydroxyhexacosanoyl-CoA + NAD(+) => 3-oxohexacosanoyl-CoA + NADH + H(+) [RHEA:78635]
  (3R)-hydroxytetracosanoyl-CoA + NAD(+) => 3-oxotetracosanoyl-CoA + NADH + H(+) [RHEA:78563]
  (3R)-hydroxy-(17Z)-hexacosenoyl-CoA + NAD(+) => 3-oxo-(17Z)-hexacosenoyl-CoA + NADH + H(+) [RHEA:83123]
  (3R)-hydroxy-(15Z)-tetracosenoyl-CoA + NAD(+) => 3-oxo-(15Z)-tetracosenoyl-CoA + NADH + H(+) [RHEA:86175]
  (3R)-hydroxy-(6Z,9Z,12Z,15Z,18Z)-tetracosapentaenoyl-CoA + NAD(+) => 3-oxo-(6Z,9Z,12Z,15Z,18Z)-tetracosapentaenoyl-CoA + NADH + H(+) [RHEA:84383]
  (3R)-hydroxy-(6Z,9Z,12Z,15Z,18Z,21Z)-tetracosahexaenoyl-CoA + NAD(+) => 3-oxo-(6Z,9Z,12Z,15Z,18Z,21Z)-tetracosahexaenoyl-CoA + NADH + H(+) [RHEA:79191]
  a long-chain (2E)-enoyl-CoA + H2O => a long-chain (3R)-hydroxyacyl-CoA [RHEA:78931]
  (2E)-docosenoyl-CoA + H2O => (3R)-hydroxydocosanoyl-CoA [RHEA:39187]
  (2E)-eicosenoyl-CoA + H2O => (3R)-hydroxyeicosanoyl-CoA [RHEA:39175]
  (2E)-octadecenoyl-CoA + H2O => (3R)-hydroxyoctadecanoyl-CoA [RHEA:39155]
  (2E)-hexadecenoyl-CoA + H2O => (3R)-hydroxyhexadecanoyl-CoA [RHEA:39159]
  (2E)-tetradecenoyl-CoA + H2O => (3R)-hydroxytetradecanoyl-CoA [RHEA:78643]
  (2E,13Z)-docosadienoyl-CoA + H2O => (3R)-hydroxy-(13Z)-docosenoyl-CoA [RHEA:39259]
  (2E,11Z)-eicosadienoyl-CoA + H2O => (3R)-hydroxy-(11Z)-eicosenoyl-CoA [RHEA:39247]
  (2E,9Z)-octadecadienoyl-CoA + H2O => (3R)-hydroxy-(9Z)-octadecenoyl-CoA [RHEA:86491]
  (2E,7Z)-hexadecadienoyl-CoA + H2O => (3R)-hydroxy-(7Z)-hexadecenoyl-CoA [RHEA:86587]
  (2E,5Z)-tetradecadienoyl-CoA + H2O => (3R)-hydroxy-(5Z)-tetradecenoyl-CoA [RHEA:86595]
  (2E,11Z)-docosadienoyl-CoA + H2O => (3R)-hydroxy-(11Z)-docosenoyl-CoA [RHEA:87091]
  (2E,9Z)-eicosadienoyl-CoA + H2O => (3R)-hydroxy-(9Z)-eicosenoyl-CoA [RHEA:87095]
  (2E,7Z)-octadecadienoyl-CoA + H2O => (3R)-hydroxy-(7Z)-octadecenoyl-CoA [RHEA:87111]
  (2E,5Z)-hexadecadienoyl-CoA + H2O => (3R)-hydroxy-(5Z)-hexadecenoyl-CoA [RHEA:87115]
  (2E,7Z,10Z,13Z,16Z)-docosapentaenoyl-CoA + H2O => (3R)-hydroxy-(7Z,10Z,13Z,16Z)-docosatetraenoyl-CoA [RHEA:39327]
  (2E,7Z,10Z,13Z,16Z,19Z)-docosahexaenoyl-CoA + H2O => (3R)-hydroxy-(7Z,10Z,13Z,16Z,19Z)-docosapentaenoyl-CoA [RHEA:39463]
  (2E,8Z,11Z,14Z)-eicosatetraenoyl-CoA + H2O => (3R)-hydroxy-(8Z,11Z,14Z)-eicosatrienoyl-CoA [RHEA:39315]
  (2E,8Z,11Z,14Z,17Z)-eicosapentaenoyl-CoA + H2O => (3R)-hydroxy-(8Z,11Z,14Z,17Z)-eicosatetraenoyl-CoA [RHEA:39451]
  (2E,6Z,9Z,12Z)-octadecatetraenoyl-CoA + H2O => (3R)-hydroxy-(6Z,9Z,12Z)-octadecatrienoyl-CoA [RHEA:84915]
  (2E,6Z,9Z,12Z,15Z)-octadecapentaenoyl-CoA + H2O => 3R-hydroxy-(6Z,9Z,12Z,15Z)-octadecatetraenoyl-CoA [RHEA:84807]
  (2E,7Z,10Z)-hexadecatrienoyl-CoA + H2O => (3R)-hydroxy-(7Z,10Z)-hexadecadienoyl-CoA [RHEA:84919]
  (2E,7Z,10Z,13Z)-hexadecatetraenoyl-CoA + H2O => (3R)-hydroxy-(7Z,10Z,13Z)-hexadecatrienoyl-CoA [RHEA:84811]
  (2E,8Z,11Z)-tetradecatrienoyl-CoA + H2O => (3R)-hydroxy-(8Z,11Z)-tetradecadienoyl-CoA [RHEA:84823]
  a long-chain (3R)-hydroxyacyl-CoA + NAD(+) => a long-chain 3-oxo-fatty acyl-CoA + NADH + H(+) [RHEA:78935]
  (3R)-hydroxydocosanoyl-CoA + NAD(+) => 3-oxodocosanoyl-CoA + NADH + H(+) [RHEA:78579]
  (3R)-hydroxyeicosanoyl-CoA + NAD(+) => 3-oxoeicosanoyl-CoA + NADH + H(+) [RHEA:78595]
  (3R)-hydroxyoctadecanoyl-CoA + NAD(+) => 3-oxooctadecanoyl-CoA + NADH + H(+) [RHEA:78607]
  (3R)-hydroxyhexadecanoyl-CoA + NAD(+) => 3-oxohexadecanoyl-CoA + NADH + H(+) [RHEA:40243]
  (3R)-hydroxytetradecanoyl-CoA + NAD(+) => 3-oxotetradecanoyl-CoA + NADH + H(+) [RHEA:78667]
  (3R)-hydroxy-(13Z)-docosenoyl-CoA + NAD(+) => 3-oxo-(13Z)-docosenoyl-CoA + NADH + H(+) [RHEA:86171]
  (3R)-hydroxy-(11Z)-eicosenoyl-CoA + NAD(+) => 3-oxo-(11Z)-eicosenoyl-CoA + NADH + H(+) [RHEA:86179]
  (3R)-hydroxy-(9Z)-octadecenoyl-CoA + NAD(+) => 3-oxo-(9Z-octadecenoyl)-CoA + NADH + H(+) [RHEA:86183]
  (3R)-hydroxy-(7Z)-hexadecenoyl-CoA + NAD(+) => 3-oxo-(7Z-hexadecenoyl)-CoA + NADH + H(+) [RHEA:86187]
  (3R)-hydroxy-(5Z)-tetradecenoyl-CoA + NAD(+) => 3-oxo-(5Z-tetradecenoyl)-CoA + NADH + H(+) [RHEA:86191]
  (3R)-hydroxy-(11Z)-docosenoyl-CoA + NAD(+) => 3-oxo-(11Z)-docosenoyl-CoA + NADH + H(+) [RHEA:86195]
  (3R)-hydroxy-(9Z)-eicosenoyl-CoA + NAD(+) => 3-oxo-(9Z)-eicosenoyl-CoA + NADH + H(+) [RHEA:86199]
  (3R)-hydroxy-(7Z)-octadecenoyl-CoA + NAD(+) => 3-oxo-(7Z)-octadecenoyl-CoA + NADH + H(+) [RHEA:86203]
  (3R)-hydroxy-(5Z)-hexadecenoyl-CoA + NAD(+) => 3-oxo-(5Z)-hexadecenoyl-CoA + NADH + H(+) [RHEA:86207]
  (3R)-hydroxy-(7Z,10Z,13Z,16Z)-docosatetraenoyl-CoA + NAD(+) => (7Z,10Z,13Z,16Z)-3-oxodocosatetraenoyl-CoA + NADH + H(+) [RHEA:84387]
  (3R)-hydroxy-(7Z,10Z,13Z,16Z,19Z)-docosapentaenoyl-CoA + NAD(+) => 3-oxo-(7Z,10Z,13Z,16Z,19Z)-docosapentaenoyl-CoA + NADH + H(+) [RHEA:84307]
  (3R)-hydroxy-(8Z,11Z,14Z)-eicosatrienoyl-CoA + NAD(+) => 3-oxo-(8Z,11Z,14Z)-eicosatrienoyl-CoA + NADH + H(+) [RHEA:84867]
  (3R)-hydroxy-(8Z,11Z,14Z,17Z)-eicosatetraenoyl-CoA + NAD(+) => 3-oxo-(8Z,11Z,14Z,17Z)-eicosatetraenoyl-CoA + NADH + H(+) [RHEA:84795]
  (3R)-hydroxy-(6Z,9Z,12Z)-octadecatrienoyl-CoA + NAD(+) => 3-oxo-(6Z,9Z,12Z)-octadecatrienoyl-CoA + NADH + H(+) [RHEA:84871]
  3R-hydroxy-(6Z,9Z,12Z,15Z)-octadecatetraenoyl-CoA + NAD(+) => 3-oxo-(6Z,9Z,12Z,15Z)-octadecatetraenoyl-CoA + NADH + H(+) [RHEA:84803]
  (3R)-hydroxy-(7Z,10Z)-hexadecadienoyl-CoA + NAD(+) => 3-oxo-(7Z,10Z)-hexadecadienoyl-CoA + NADH + H(+) [RHEA:84875]
  (3R)-hydroxy-(7Z,10Z,13Z)-hexadecatrienoyl-CoA + NAD(+) => 3-oxo-(7Z,10Z,13Z)-hexadecatrienoyl-CoA + NADH + H(+) [RHEA:84815]
  (3R)-hydroxy-(8Z,11Z)-tetradecadienoyl-CoA + NAD(+) => 3-oxo-(8Z,11Z)-tetradecadienoyl-CoA + NADH + H(+) [RHEA:84831]
  a medium-chain (2E)-enoyl-CoA + H2O => a medium-chain (3R)-hydroxyacyl-CoA [RHEA:78867]
  (2E)-dodecenoyl-CoA + H2O => (3R)-3-hydroxydodecanoyl-CoA [RHEA:44024]
  (2E)-decenoyl-CoA + H2O => (3R)-3-hydroxydecanoyl-CoA [RHEA:45992]
  (2E)-octenoyl-CoA + H2O => (3R)-hydroxyoctanoyl-CoA [RHEA:40187]
  a medium-chain (3R)-hydroxyacyl-CoA + NAD(+) => a medium-chain 3-oxoacyl-CoA + NADH + H(+) [RHEA:78875]
  (3R)-3-hydroxydodecanoyl-CoA + NAD(+) => 3-oxododecanoyl-CoA + NADH + H(+) [RHEA:78671]
  (3R)-3-hydroxydecanoyl-CoA + NAD(+) => 3-oxodecanoyl-CoA + NADH + H(+) [RHEA:45832]
  (3R)-hydroxyoctanoyl-CoA + NAD(+) => 3-oxooctanoyl-CoA + NADH + H(+) [RHEA:40191]
  (2E)-hexadecenedioyl-CoA + H2O => (3R)-hydroxyhexadecanedioyl-CoA [RHEA:40255]
  (3R)-hydroxyhexadecanedioyl-CoA + NAD(+) => 3-oxohexadecanedioyl-CoA + NADH + H(+) [RHEA:40263]
  Location: Peroxisome
  Evidence for the pathway: experimental (PMID:17442273)

Pathway: fatty acid beta-oxidation (lipid metabolism) in Mus musculus (Mouse). (part 2 of 2)
